3-deoxy-D-manno-octulosonate biosynthesis in Shigella dysenteriae serotype 1 (strain Sd197)

Class: Carbohydrate biosynthesis

Sub-pathway: 3-deoxy-D-manno-octulosonate from D-ribulose 5-phosphate
Step 2 of 3: 2-dehydro-3-deoxyphosphooctonate aldolase, gene kdsA (SDY_1264), UniProt Q32GZ2, EC 2.5.1.55
  D-arabinose 5-phosphate + phosphoenolpyruvate + H2O = 3-deoxy-alpha-D-manno-2-octulosonate-8-phosphate + phosphate [RHEA:14053]
  Location: Cytoplasm
  Evidence for the pathway: by sequence model
